Regulon: LexA regulon
Species: Staphylococcus haemolyticus JCSC1435
Database: RegPrecise 3
Biological process: SOS response
Effector: DNA damage
Regulator family: LexA
Regulator locus tag: SH1568
Regulog: LexA - Staphylococcaceae
Regulator type: Transcription factor
Regulation mode: repressor
Size: 16 genes in 10 operons
Method: comparative genomics reconstruction; positions are relative to the first gene's start codon

Regulated operons:
- SH0364. Site: ATgCGAACATATGTTCtata at -39 (score 5.4). Genes: SH0364: SPBc2 prophage-derived uncharacterized protein.
- uvrX. Sites: TAAAGAACATTAGTTCTTAT at -81 (score 4.9); AAAAGAACAAATGTTCGTAT at -52 (score 5.8). Genes: uvrX (SH1545): Putative UV-damage repair protein.
- uvrB-uvrA. Site: AAGCGAACAAACGTTTGTAT at -266 (score 5.5). Genes: uvrB (SH2131): excinuclease ABC subunit B; uvrA (SH2130): exinuclease ABC subunit A.
- sbcD-sbcC. Site: ACACGAACAAATGTTCTAAA at -31 (score 5.2). Genes: sbcD (SH1562): exonuclease SbcD; sbcC (SH1561): exonuclease SbcC.
- SA1975-SA1974-SA1973. Site: CACCGAAAATATGTTCGTAT at -66 (score 5.2). Genes: SA1975 (SH0869): predicted membrane-bound hydrolase; SA1974 (SH0870): UDP-N-acetylglucosamine pyrophosphorylase; SA1973 (SH0871): hemolysin III.
- SA1749. Site: AAACGAACAAATGTTCGCTT at -129 (score 5.9). Genes: SA1749 (SH1018): hypothetical protein.
- SA0684-SA0683. Site: AACAGAACATTTGTTCGTAT at -124 (score 5.6). Genes: SA0684 (SH2164): putative permease; SA0683 (SH2165): 7-cyano-7-deazaguanine reductase.
- recA. Site: AAGCGAACAAATATTCGCAA at -105 (score 5.2). Genes: recA (SH1628): recombinase A.
- parE-parC. Site: AAACGAACGTACGTTTGTAG at -32 (score 5.4). Genes: parE (SH1554): DNA topoisomerase IV subunit B; parC (SH1553): DNA topoisomerase IV subunit A.
- lexA. Sites: TCTAGAACATTTGTTTGTAT at -132 (score 5); AACAGAACATCTGTTCTTAG at -103 (score 4.8); AAACGAACAAATGTTTGTTC at -74 (score 5.4). Genes: lexA (SH1568): SOS regulatory LexA protein.
